Organism: Homo sapiens

Regulation collected from pathway and interaction resources:
1. Signalling regulators without a cited paper, each activates [this gene product]: EIF5B, EIF6 [Wang]
2. CTCF (Transcriptional repressor CTCF) induces transcription of [this gene product] [DoRothEA-A, ORegAnno, PAZAR, DoRothEA confidence A; PMID 22951020]

Intercellular roles and location: intracellular

Target: RPL39L
Identifier: Q96EH5
Protein name: Ribosomal protein eL39-like 2